Organism: Escherichia coli K-12 MG1655
Source: ECMDB

Proteins:
2-oxoglutarate dehydrogenase E1 component (sucA, b0726, P0AFG3); Aconitate hydratase 1 (acnA, b1276, P25516); Aconitate hydratase 2 (acnB, b0118, P36683); Citrate synthase (gltA, b0720, P0ABH7); Dihydrolipoyl dehydrogenase (lpdA, b0116, P0A9P0); Dihydrolipoyllysine-residue succinyltransferase component of 2-oxoglutarate dehydrogenase complex (sucB, b0727, P0AFG6); Fumarate hydratase class I, aerobic (fumA, b1612, P0AC33); Fumarate hydratase class I, anaerobic (fumB, b4122, P14407); Fumarate hydratase class II (fumC, b1611, P05042); Isocitrate dehydrogenase [NADP] (icd, b1136, P08200); Malate dehydrogenase (mdh, b3236, P61889); Malate:quinone oxidoreductase (mqo, b2210, P33940); Succinate dehydrogenase cytochrome b556 subunit (sdhC, b0721, P69054); Succinate dehydrogenase flavoprotein subunit (sdhA, b0723, P0AC41); Succinate dehydrogenase hydrophobic membrane anchor subunit (sdhD, b0722, P0AC44); Succinate dehydrogenase iron-sulfur subunit (sdhB, b0724, P07014); Succinyl-CoA ligase [ADP-forming] subunit alpha (sucD, b0729, P0AGE9); Succinyl-CoA ligase [ADP-forming] subunit beta (sucC, b0728, P0A836)

Metabolites:
ADP; Acetyl-CoA; Adenosine triphosphate; Carbon dioxide; Citric acid; Coenzyme A; D-threo-Isocitric acid; FAD; Fumaric acid; Hydrogen ion; Hydroquinone; L-Malic acid; NAD; NADH; NADP; NADPH; Oxalacetic acid; Oxoglutaric acid; Phosphate; Quinone; Succinic acid; Succinyl-CoA; Ubiquinol-5; Ubiquinone-5; Water; cis-Aconitic acid; ferroheme b

Reactions of these enzymes among the pathway's metabolites:
1. Oxoglutaric acid + NAD + Coenzyme A => NADH + Carbon dioxide + Succinyl-CoA; enzyme: 2-oxoglutarate dehydrogenase E1 component (sucA), Dihydrolipoyl dehydrogenase (lpdA), Dihydrolipoyllysine-residue succinyltransferase component of 2-oxoglutarate dehydrogenase complex (sucB)
2. Succinyl-CoA + Adenosine diphosphate + Phosphate + ADP => Adenosine triphosphate + Coenzyme A + Succinic acid; enzyme: Succinyl-CoA ligase [ADP-forming] subunit alpha (sucD), Succinyl-CoA ligase [ADP-forming] subunit beta (sucC)
3. Succinic acid + Ubiquinone-5 => Fumaric acid + Ubiquinol-5; enzyme: Succinate dehydrogenase cytochrome b556 subunit (sdhC), Succinate dehydrogenase flavoprotein subunit (sdhA), Succinate dehydrogenase hydrophobic membrane anchor subunit (sdhD), Succinate dehydrogenase iron-sulfur subunit (sdhB)
4. Fumaric acid + Water => L-Malic acid; enzyme: Fumarate hydratase class I, aerobic (fumA), Fumarate hydratase class I, anaerobic (fumB), Fumarate hydratase class II (fumC)
5. L-Malic acid => Fumaric acid + Water (PMID 22102590); enzyme: Fumarate hydratase class I, aerobic (fumA)
6. L-Malic acid + NAD => Oxalacetic acid + NADH (PMID 22102590); enzyme: Malate dehydrogenase (mdh)
7. Oxalacetic acid + Water + Acetyl-CoA => Citric acid + Coenzyme A + Hydrogen Ion; enzyme: Citrate synthase (gltA)
8. Citric acid <=> cis-Aconitic acid + Water (R01325; PMID 21988831); enzyme: Aconitate hydratase 1 (acnA), Aconitate hydratase 2 (acnB)
9. Water + cis-Aconitic acid <=> Citric acid; enzyme: Aconitate hydratase 1 (acnA), Aconitate hydratase 2 (acnB)
10. cis-Aconitic acid + Water => D-threo-Isocitric acid; enzyme: Aconitate hydratase 1 (acnA), Aconitate hydratase 2 (acnB)
11. D-threo-Isocitric acid + NADP => Carbon dioxide + NADPH + Oxoglutaric acid; enzyme: Isocitrate dehydrogenase [NADP] (icd)
12. L-Malic acid + Quinone => Oxalacetic acid + Hydroquinone; enzyme: Malate:quinone oxidoreductase (mqo)
13. Succinyl-CoA + Adenosine diphosphate + Phosphate => Adenosine triphosphate + Coenzyme A + Succinic acid; enzyme: Succinyl-CoA ligase [ADP-forming] subunit alpha (sucD), Succinyl-CoA ligase [ADP-forming] subunit beta (sucC)

Pathway: TCA cycle (ubiquinol-5) (PW001005)